CELE_F59A1.10, Protein F59A1.10 (Caenorhabditis elegans)

Lipid-related gene in the LIPID MAPS Proteome Database (LMP008301). Gene ID 180160. UniProt Q9XUW0.

Synonyms: CELE_F59A1.10
GO function: transferase activity, transferring acyl groups other than amino-acyl groups (IEA)
GO component: lipid particle (IDA)
Domains: Diacylglycerol acyltransferase